Pathway figure: Non-Coding RNA Related to MAPK Signaling Pathway in Liver Cancer
Paper: Non-Coding RNA Related to MAPK Signaling Pathway in Liver Cancer. Qiuxia Wang, et al. Int J Mol Sci. 2022 Oct;23(19):11908. PMC9570382, F2
Automatic matches of the figure's words to Homo sapiens gene names (unchecked): MIR622, KRAS, MAP3K2, PBX3, EPHA2, MIR520E

Caption: MicroRNAs related to multiple MAPK signaling pathways or regulated by compounds in liver cancer. On the left are microRNAs associated with drug resistance and microRNAs regulated by compounds. On the right are microRNAs simultaneously involved in multiple MAPK signaling pathways. In addition to the microRNAs affecting a single certain pathway, some microRNAs are associated with multiple MAPK signaling pathways and have a universal effect on the MAPK signaling network, thereby regulating the development of liver cancer. Besides, some microRNAs are related to sorafenib resistance or are regulated by some compounds to affect the progression of liver cancer.
